HHV1-US3 inhibition of host RIG-I signaling (Human-Herpesvirus)
Organism: Homo sapiens, Human alphaherpesvirus 1 strain 17
Type: Gene Ontology causal activity model
Gene products: MAVS, RIGI, TRIM25, US3

Steps, upstream to downstream:
1. protein serine/threonine kinase activity, enabled by US3 [PMID 31801859]
   input: RIGI [PMID 34935440]
   occurs in: host cell cytoplasm [PMID 31801859]
   part of: symbiont-mediated suppression of host cytoplasmic pattern recognition receptor signaling pathway via inhibition of RIG-I activity [PMID 34935440]
   directly negatively regulates (-) step 3 (TRIM25 ubiquitin protein ligase activity) [PMID 31801859]

2. pattern recognition receptor activity, enabled by RIGI [PMID 19576794]
   input: TRIM25 [PMID 17392790]
   occurs in: cytoplasm [PMID 21102435]
   part of: cytoplasmic pattern recognition receptor signaling pathway [PMID 19576794]
   directly positively regulates (+) step 3 (TRIM25 ubiquitin protein ligase activity) [PMID 19576794]

3. ubiquitin protein ligase activity, enabled by TRIM25 [PMID 16352599]
   input: RIGI [PMID 17392790]
   occurs in: cytoplasm [PMID 23950712]
   part of: cytoplasmic pattern recognition receptor signaling pathway [PMID 17392790]
   directly positively regulates (+) step 4 (MAVS signaling adaptor activity) [PMID 16352599]

4. signaling adaptor activity, enabled by MAVS [PMID 20451243]
   occurs in: mitochondrial membrane [PMID 20451243]
   part of: cytoplasmic pattern recognition receptor signaling pathway [PMID 16125763]